Reaction catalysed:
- D-arabinose + NADP(+) = D-arabinono-1,4-lactone + NADPH + H(+)
Rhea reactions: D-arabinose + NADP(+) = D-arabinono-1,4-lactone + NADPH + H(+) (RHEA:21892)
Cofactors recorded on its proteins: Zn(2+) (1)

Swiss-Prot proteins (1 in 1 organisms):
- Saccharolobus solfataricus (strain ATCC 35092 / DSM 1617 / JCM 11322 / P2) (Sulfolobus solfataricus): araDH (Q97YM2)

This is EC 1.1.1.427, D-arabinose 1-dehydrogenase (NADP(+)).
Class: Oxidoreductases (EC 1.-.-.-) > Acting on the CH-OH group of donors (EC 1.1.-.-) > With NAD(+) or NADP(+) as acceptor (EC 1.1.1.-)
Comments:
- The enzyme from the archaeon Saccharolobus solfataricus is tetrameric and contains zinc.
- L-fucose also is a substrate.
- In contrast to EC 1.1.1.116 and EC 1.1.1.117, this enzyme is specific for NADP(+).
